Reaction: tRNA containing 6-isopentenyladenosine <=> cis-Prenyl-tRNA
KEGG reaction R08077

Equation:
tRNA containing 6-isopentenyladenosine <=> cis-Prenyl-tRNA

Compounds:
* tRNA containing 6-isopentenyladenosine (C04432, C15H22N5O7P(C5H8O6PR)n(C5H8O6PR)n)
* cis-Prenyl-tRNA (C16467, C15H22N5O8P(C5H8O6PR)n(C5H8O6PR)n)

Substrate-product pairs:
* tRNA containing 6-isopentenyladenosine / cis-Prenyl-tRNA (RC01137)

Pathways:
* Zeatin biosynthesis (map00908)
* Metabolic pathways (map01100)
* Biosynthesis of secondary metabolites (map01110)
